Text mining of the figure suggests these Homo sapiens genes: IL13RA1, JAK1, STAT6, GATA3, NOX1, CCND3

Caption: IL-4/IL-13 bind to the Type II IL-4 receptor activating the JAK1/STAT6 signaling pathway, triggering GATA3 nuclear translocation that drives NOX1 expression. GATA3 binding to the NOX1 promoter initiates transcription that is dependent on serine phosphorylation (S308). Increased expression of full-length NOX1 (NOX1-L) promotes ROS production which can inhibit PTP activity and increase cyclin D3 levels, leading to enhanced cell cycle traverse through S-phase and increased colon cancer cell proliferation. Human colon cancers, when compared to adjacent uninvolved colonic epithelia, demonstrate significantly higher levels of NOX1 and IL-4Rα mRNA, consistent with this model.
Paper: Interleukin-4 and interleukin-13 increase NADPH oxidase 1-related proliferation of human colon cancer cells. Han Liu, et al. Oncotarget. 2017 Jun 13;8(24):38113-38135. PMC5503519, F9
Pathway figure: Interleukin-4 and interleukin-13 increase NADPH oxidase 1-related proliferation of human colon cancer cells
